Pathway figure: Schematic drawing showing p38 MAPK activation‐loss of ΔΨm‐ROS generation signalling pathway in toxin‐G‐induced cell death
Paper: Reactive oxygen species and p38 mitogen‐activated protein kinase induce apoptotic death of U937 cells in response to Naja nigricollis toxin‐γ. Wen‐Hsin Liu, et al. J Cell Mol Med. 2009 Aug;13(8b):1695-1705. PMC6512387, Figure 9
Possible Homo sapiens genes, matched automatically to the figure's text: MAPK13, MAPK12, BAX, BCL2, BCL2L1, MAPK14, MAPK11, MMP8, MMP24, MMP21, MMP2, MMP3, MMP7, MMP1, NLRP1, MAPK9, MAPK10, MMP13, MMP14, MMP15, MMP16, MMP17, MMP19, MMP27, MMP25, MMP28, MMP23B, MMP20, MMP11, MMP12, MAPK3, MAPK8, MMP10, MAPK1, MMP9

Caption: Schematic drawing showing p38 MAPK activation‐loss of ΔΨm‐ROS generation signalling pathway in toxin‐γ‐induced cell death. p38 MAPK activation in toxin‐γ‐treated cells leads to down‐regulation of Bcl‐2 and translocation of Bax to the mitochondria, which alters subsequently mitochondrial membrane permeability in causing ROS generation. Moreover, toxin‐γ‐induced ROS generation further augments p38 MAPK activation and aggravates loss of mitochondrial membrane potential. Finally, cytochrome c release activates caspase‐9 and ‐3, thus resulting in apoptotic death of U937 cells.
